SynGO synapse annotation of Rps6kb1
Organism: Mus musculus
Type: Gene Ontology causal activity model
Rationale: S6K1 KO showed compromised early-phase LTP expression. Experimental description: C57Bl6/J S6K1 congenic knockout mice

Annotated activities:
1. activity of Rps6kb1 [PMID 18174371]
   part of: modulation of chemical synaptic transmission (occurs in glutamatergic synapse (part of hippocampal formation)) [PMID 18174371]

Gene products: Rps6kb1